enabled by EMA19 Scer
Organism: Saccharomyces cerevisiae S288C
Type: Gene Ontology causal activity model

Steps, upstream to downstream:
1. activity of EMA19 [mutant phenotype: PMID 33596095]
   is causally upstream of or within step 2 (mitochondrial protein import pathway) [mutant phenotype: PMID 33596095]

2. mitochondrial protein import pathway

Gene products: EMA19